grk7a (ZFIN:ZDB-GENE-050824-1)
GO-CAM causal activity model. Organism: Danio rerio.

Annotated activities:
- grk7a acts causally upstream of or within phototransduction, visible light [mutant phenotype: PMID 16039565]
- grk7a acts causally upstream of or within photoresponse recovery [mutant phenotype: PMID 30372740]
- grk7a acts causally upstream of or within visual perception [mutant phenotype: PMID 21299656]
- grk7a has photoreceptor activity [mutant phenotype: PMID 16039565]
- grk7a has rhodopsin kinase activity [direct assay: PMID 16787417]